# ICOS
Type: protein
Organism: Homo sapiens
Identifier: Q9Y6W8
Protein name: Inducible T-cell costimulator

Curated causal relations that act on it:
ICOSLG (ICOS ligand) up-regulates the activity of ICOS by binding.
  Evidence (PMID 27559335; Homo sapiens): ICOSL expression is largely restricted to professional antigen-presenting cells (APCs), including B cells [in which ICOSL is regulated by BAFFR and non-canonical NFκB signaling (20)], macrophages, and dendritic cells (DCs) (12, 17, 21, 22), but is also expressed by certain endothelial cells (23) and lung epithelium

hsa-mir-146a-5p (microRNA) represses the expression of ICOS by post transcriptional regulation.
  Evidence (PMID 25743066; Homo sapiens, helper T-lymphocyte): MiR-146a represses several Tfh cell-expressed messenger RNAs, and among these, ICOS is the most strongly autonomically upregulated target in miR-146a-deficient T cells.

hsa-mir-27a-3p (microRNA) represses the expression of ICOS by post transcriptional regulation.
  Evidence (PMID 32212417; Mus musculus, 3T3-L1 cell): The interaction between miR-27a-3p and ICOS was confirmed by dual-luciferase reporter assay. miR-27a-3p showed negative correlation with ICOS and suppressed its expression.